CCP110 (CP110 protein)
Signalling relations curated in SPIKE. Organism: Homo sapiens.

- Interacts with: PNMA1 (Y2H) [PMID 16760425]; SNAP91 (Y2H) [PMID 16760425]; CETN2 (IP) [PMID 16760425]; CEP97 (IP) [PMID 17719545]